Pathway figure: Correction: Pande et al. Nitric Oxide Signaling and Its Association with Ubiquitin-Mediated Proteasomal Degradation in Plants. Int. J. Mol. Sci. 2022, 23, 1657
Paper: Correction: Pande et al. Nitric Oxide Signaling and Its Association with Ubiquitin-Mediated Proteasomal Degradation in Plants. Int. J. Mol. Sci. 2022, 23, 1657. Anjali Pande, et al. Int J Mol Sci. 2022 May;23(10):5628. PMC9146297, F2

Caption: Nitric oxide signaling associated with ubiquitin-mediated proteolysis in plants: (a) represents the N-degron pathway (already described in detail in ); (b) under certain environmental conditions, NO can trigger ubiquitin-mediated proteasomal degradation of some proteins via S-nitrosylation, for example, APX1 and ABI5; (c) meanwhile, NO can also protect certain proteins by preventing their degradation via S-nitrosylation; (d) NO-mediated PTMs, such as tyrosine nitration, also leads to the proteolytic degradation via ubiquitin-mediated PTMs. Limited evidence is available for these pathways in plants; therefore, the dashed lines and question marks are used which represent further clarification of these signaling pathways in plants. SNO represents S-nitrosothiol; NO2-Tyr represents tyrosine nitration. The structure of Arg-tRNAArg and ATE1 is reprinted (adapted) with permission from [].
